Isohexadecanoyllipoteichoic acid (n=24), linked, unsubstituted (cpd15754) in ModelSEED biochemistry

formula C119H232O135P24, charge -24, mass 4564.0

Formed in:
- 24 CDPglycerol + Diglucosyl-1,2 diisohexadecanoylglycerol <=> 24 CMP + 24 H+ + Isohexadecanoyllipoteichoic acid (n=24), linked, unsubstituted (rxn10297, EC 2.7.8.12)
Consumed in:
- 0.004866 Palmitoyllipoteichoic acid (n=24), linked, unsubstituted + 0.001122 Myristoyllipoteichoic acid (n=24), linked, unsubstituted + 0.001761 Stearoyllipoteichoic acid (n=24), linked, unsubstituted + 0.003687 Isoheptadecanoyllipoteichoic acid (n=24), linked, unsubstituted + 0.008667 Anteisoheptadecanoyllipoteichoic acid (n=24), linked, unsubstituted + 0.0005365 Isotetradecanoyllipoteichoic acid (n=24), linked, unsubstituted + 0.009356 Isopentadecanoyllipoteichoic acid (n=24), linked, unsubstituted + 0.01585 Anteisopentadecanoyllipoteichoic acid (n=24), linked, unsubstituted + 0.002264 Isohexadecanoyllipoteichoic acid (n=24), linked, unsubstituted + 0.002269 Palmitoyllipoteichoic acid (n=24), linked, glucose substituted + 0.0005201 Myristoyllipoteichoic acid (n=24), linked, glucose substituted + 0.0008257 Stearoyllipoteichoic acid (n=24), linked, glucose substituted + 0.001724 Isoheptadecanoyllipoteichoic acid (n=24), linked, glucose substituted + 0.004053 Anteisoheptadecanoyllipoteichoic acid (n=24), linked, glucose substituted + 0.0002488 Isotetradecanoyllipoteichoic acid (n=24), linked, glucose substituted + 0.00435 Isopentadecanoyllipoteichoic acid (n=24), linked, glucose substituted + 0.00737 Anteisopentadecanoyllipoteichoic acid (n=24), linked, glucose substituted + 0.001056 Isohexadecanoyllipoteichoic acid (n=24), linked, glucose substituted + 0.002032 Palmitoyllipoteichoic acid (n=24), linked, N-acetyl-D-glucosamine + 0.0004655 Myristoyllipoteichoic acid (n=24), linked, N-acetyl-D-glucosamine + 0.0007401 Stearoyllipoteichoic acid (n=24), linked, N-acetyl-D-glucosamine + 0.001545 Isoheptadecanoyllipoteichoic acid (n=24), linked, N-acetyl-D-glucosamine + 0.003631 Anteisoheptadecanoyllipoteichoic acid (n=24), linked, N-acetyl-D-glucosamine + 0.0002227 Isotetradecanoyllipoteichoic acid (n=24), linked, N-acetyl-D-glucosamine + 0.003895 Isopentadecanoyllipoteichoic acid (n=24), linked, N-acetyl-D-glucosamine + 0.006599 Anteisopentadecanoyllipoteichoic acid (n=24), linked, N-acetyl-D-glucosamine + 0.0009457 Isohexadecanoyllipoteichoic acid (n=24), linked, N-acetyl-D-glucosamine + 0.006441 Palmitoyllipoteichoic acid (n=24), linked, D-alanine substituted + 0.00148 Myristoyllipoteichoic acid (n=24), linked, D-alanine substituted + 0.002339 Stearoyllipoteichoic acid (n=24), linked, D-alanine substituted + 0.004889 Isoheptadecanoyllipoteichoic acid (n=24), linked, D-alanine substituted + 0.01149 Anteisoheptadecanoyllipoteichoic acid (n=24), linked, D-alanine substituted + 0.0007078 Isotetradecanoyllipoteichoic acid (n=24), linked, D-alanine substituted + 0.01236 Isopentadecanoyllipoteichoic acid (n=24), linked, D-alanine substituted + 0.02094 Anteisopentadecanoyllipoteichoic acid (n=24), linked, D-alanine substituted + 0.002997 Isohexadecanoyllipoteichoic acid (n=24), linked, D-alanine substituted <=> Lipoteichoic acid content (rxn10200)
- 24 UDP-glucose + Isohexadecanoyllipoteichoic acid (n=24), linked, unsubstituted <=> 24 UDP + 24 H+ + Isohexadecanoyllipoteichoic acid (n=24), linked, glucose substituted (rxn10306, EC 2.4.1.52)
- 24 UDP-N-acetylglucosamine + Isohexadecanoyllipoteichoic acid (n=24), linked, unsubstituted <=> 24 UDP + 24 H+ + Isohexadecanoyllipoteichoic acid (n=24), linked, N-acetyl-D-glucosamine (rxn10315, EC 2.7.8.-)
- 24 ATP + 24 D-Alanine + Isohexadecanoyllipoteichoic acid (n=24), linked, unsubstituted <=> 24 PPi + 24 AMP + 24 H+ + Isohexadecanoyllipoteichoic acid (n=24), linked, D-alanine substituted (rxn10324)
- 5.44e-05 Isoheptadecanoyllipoteichoic acid (n=24), linked, unsubstituted + 5.55e-05 Isotetradecanoyllipoteichoic acid (n=24), linked, unsubstituted + 5.51e-05 Isopentadecanoyllipoteichoic acid (n=24), linked, unsubstituted + 5.48e-05 Isohexadecanoyllipoteichoic acid (n=24), linked, unsubstituted <=> Isobranched, unsubstituted lipoteichoic acid (rxn12472)